A lipid-related gene of Arabidopsis thaliana (LIPID MAPS Proteome Database).

GO component: integral component of membrane (IEA); monolayer-surrounded lipid storage body (IEA)
Domains: Oleosin

Name of this entry: AT5G56100, glycine-rich protein / oleosin (Arabidopsis thaliana).